zinc chloride
Cirrhinus cirrhosus, Comparative Toxicogenomics Database, MeSH C016837

Zinc chloride results in increased activity of protein:
- CAT, GSR (PMID 29142172)

Effects on cell and tissue processes:
- zinc chloride results in increased glutathione biosynthetic process, in Liver (PMID 29142172)
- zinc chloride results in increased glutathione biosynthetic process, in Kidney (PMID 29142172)
- zinc chloride results in increased glutathione peroxidase activity, in Kidney (PMID 29142172)
- zinc chloride results in increased glutathione transferase activity, in Liver (PMID 29142172)
- zinc chloride results in increased glutathione transferase activity, in Kidney (PMID 29142172)
- zinc chloride results in increased lipid catabolic process, in Liver (PMID 29142172)
- zinc chloride results in increased lipid catabolic process, in Kidney (PMID 29142172)
- zinc chloride results in increased superoxide dismutase activity, in Liver (PMID 29142172)
- zinc chloride results in increased superoxide dismutase activity, in Kidney (PMID 29142172)
